Curated chemical-gene interactions, Comparative Toxicogenomics Database
Organism: Homo sapiens

The compound results in increased expression of protein:
- ATF4, BAX, CASP3, DDIT3, HSPA5 (PMID 39153559)

The compound results in increased expression of mRNA:
- ATF4, DDIT3, SREBF1 (PMID 39153559)

The compound results in increased phosphorylation of protein:
- EIF2AK3 (PMID 39153559)

Interactions in context:
- 7-methyl-5-(1-((3-(trifluoromethyl)phenyl)acetyl)-2,3-dihydro-1H-indol-5-yl)-7H-pyrrolo(2,3-d)pyrimidin-4-amine inhibits the reaction [the compound results in increased expression of ATF4 mRNA] (PMID 39153559)
- 7-methyl-5-(1-((3-(trifluoromethyl)phenyl)acetyl)-2,3-dihydro-1H-indol-5-yl)-7H-pyrrolo(2,3-d)pyrimidin-4-amine inhibits the reaction [the compound results in increased expression of ATF4 protein] (PMID 39153559)
- the compound inhibits the reaction [Tobacco Smoke Pollution analog results in increased expression of ATF4 protein] (PMID 25568320)
- 7-methyl-5-(1-((3-(trifluoromethyl)phenyl)acetyl)-2,3-dihydro-1H-indol-5-yl)-7H-pyrrolo(2,3-d)pyrimidin-4-amine inhibits the reaction [the compound results in increased expression of BAX protein] (PMID 39153559)
- 7-methyl-5-(1-((3-(trifluoromethyl)phenyl)acetyl)-2,3-dihydro-1H-indol-5-yl)-7H-pyrrolo(2,3-d)pyrimidin-4-amine inhibits the reaction [the compound results in increased expression of CASP3 protein] (PMID 39153559)
- the compound inhibits the reaction [Tobacco Smoke Pollution analog results in increased cleavage of CASP3 protein] (PMID 25568320)
- 7-methyl-5-(1-((3-(trifluoromethyl)phenyl)acetyl)-2,3-dihydro-1H-indol-5-yl)-7H-pyrrolo(2,3-d)pyrimidin-4-amine inhibits the reaction [the compound results in increased expression of DDIT3 mRNA] (PMID 39153559)
- 7-methyl-5-(1-((3-(trifluoromethyl)phenyl)acetyl)-2,3-dihydro-1H-indol-5-yl)-7H-pyrrolo(2,3-d)pyrimidin-4-amine inhibits the reaction [the compound results in increased expression of DDIT3 protein] (PMID 39153559)
- the compound inhibits the reaction [Tobacco Smoke Pollution analog results in increased expression of DDIT3 protein] (PMID 25568320)
- 7-methyl-5-(1-((3-(trifluoromethyl)phenyl)acetyl)-2,3-dihydro-1H-indol-5-yl)-7H-pyrrolo(2,3-d)pyrimidin-4-amine inhibits the reaction [the compound results in increased phosphorylation of EIF2AK3 protein] (PMID 39153559)
- MTARC1 protein results in increased reduction of the compound (PMID 29856598)
- [MTARC1 protein results in increased reduction of the compound] which results in increased chemical synthesis of trimethylamine (PMID 29856598)
- NAD affects the reaction [MTARC1 protein results in increased reduction of the compound] (PMID 29856598)

Effects on cell and tissue processes:
- the compound inhibits the reaction [Tobacco Smoke Pollution analog results in increased apoptotic process], in Retina, Epithelial Cells, Cell Line (PMID 25568320)
- the compound inhibits the reaction [Tobacco Smoke Pollution analog results in increased reactive oxygen species metabolic process], in Retina, Epithelial Cells, Cell Line (PMID 25568320)
- 7-methyl-5-(1-((3-(trifluoromethyl)phenyl)acetyl)-2,3-dihydro-1H-indol-5-yl)-7H-pyrrolo(2,3-d)pyrimidin-4-amine inhibits the reaction [[the compound affects triglyceride metabolic process] which results in increased abundance of Triglycerides], in Hep G2 Cells (PMID 39153559)
- the compound affects triglyceride metabolic process, in Hep G2 Cells (PMID 39153559)
- [the compound affects triglyceride metabolic process] which results in increased abundance of Triglycerides, in Hep G2 Cells (PMID 39153559)

Compound: trimethyloxamine (MeSH C005855)
